Automatic matches of the figure's words to Homo sapiens gene names (unchecked): MAPK8, MAPK9, MAPK10, NFKB1, RELA, RELB, REL, NFKB2, SERPINA1, HNF4A, HNF1A

Caption: Although all the molecular mechanisms underlying hepatocyte damage are not fully understood, we already know that the accumulation of Z aggregates will trigger a cascade of stress pathways that will lead to the death of the hepatocyte and liver injury (chronic hepatitis, cirrhosis, and HCC) (). Indeed, the apoptosis pathway is induced potentially through mitochondrial dysfunction. The induction of this death pathway is closely associated with the accumulation of the Z variant and has an important impact on the liver disease process. Hepatocytes expressing the Z aggregates have an increased caspase-activated mitochondrial depolarization and are more prone to apoptosis (). Therefore, the hepatocytes containing Z IBs are impaired in cell proliferation compared to the cells without or with lesser Z accumulation/IB which are promoted to proliferate to preserve the liver cell mass. In a vicious cycle of death and regeneration, the hepatic stellate cells are activated which initiates the hepatic fibrosis process. This hypothesis was also supported by experiments in which normal hepatocytes were found to have a selective proliferative advantage in the liver when transplanted into a AATD mouse model.
Paper: Alpha-1 Antitrypsin Deficiency-Mediated Liver Toxicity: Why Do Some Patients Do Poorly? What Do We Know So Far? . Marion Bouchecareilh. Chronic Obstr Pulm Dis. 2020;7(3):172-181. PMC7857713, F3
Pathway figure: Alpha-1 Antitrypsin Deficiency-Mediated Liver Toxicity: Why Do Some Patients Do Poorly? What Do We Know So Far?
